Pathway figure: Proposed lignin degradation pathway in C
Paper: Connecting lignin-degradation pathway with pre-treatment inhibitor sensitivity of Cupriavidus necator. Wei Wang, et al. Front Microbiol. 2014;5:247. PMC4034039, Figure 5
Possible Homo sapiens genes, matched automatically to the figure's text: H1-6, C2, TH

Caption: Proposed lignin degradation pathway in C. necator H16. Pathways and reactions with black solid lines have complete genes/enzymes identified in C. necator H16, while the red lines indicate those not completely identified. Genes encoding enzymes for metabolic reactions are bold red font.
